MNXR133137: lignin peroxidase

Reaction: H2O2 + veratrole = Acceptor + 2 H2O
Not balanced or not checked.
Compounds:
- H2O2 (MNXM732620; chebi:16240), H2O2, charge 0, SMILES [H]OO[H]
- veratrole (MNXM88792; chebi:59114), C8H10O2, charge 0, SMILES COC1=CC=CC=C1OC
- Acceptor (MNXM8975; keggC:C00028)
- H2O (WATER; mnx:WATER), H2O, charge 0, SMILES [H]O[H]
EC numbers: 1.11.1.14 (lignin peroxidase)

The same reaction in each source database:
- SABIO-RK 7027: H2O2 + Veratrole = 2 H2O + Oxidized donor
